Pentose and glucuronate interconversions in Pseudomonas aeruginosa UCBPP-PA14
Subsystem of Pseudomonas aeruginosa PA14 (BioModels MODEL2205090001), a genome-scale metabolic model of Pseudomonas aeruginosa UCBPP-PA14. It holds 5 reactions and 10 genes.
The model assigns no subsystems; reactions are grouped by the KEGG pathway of their KEGG reaction, so a group may be only a fragment of its pathway.

- D-Glucose 1-phosphate + H+ + UTP => Diphosphate + UDPglucose in the cytosol. UTP-glucose-1-phosphate uridylyltransferase (irreversible) (EC 2.7.7.9, 2.7.7.64), encoded by PA14_38350. Rhea 19889, 19890; KEGG R00289; MetaNetX MNXR143121.
- H2O + 2 NAD+ + UDPglucose => 3 H+ + 2 NADH + UDPglucuronate in the cytosol. UDPglucose 6-dehydrogenase (EC 1.1.1.22), encoded by PA14_18300 or PA14_38360. Rhea 23596, 23597; KEGG R00286; MetaNetX MNXR141783.
- D-Ribulose 5-phosphate <=> D-Xylulose 5-phosphate in the cytosol. Ribulose 5-phosphate 3-epimerase (EC 5.1.3.1), encoded by PA14_07910. Rhea 13677, 13678; KEGG R01529; MetaNetX MNXR104083.
- ATP + D-Xylulose => ADP + H+ + D-Xylulose 5-phosphate in the cytosol. Xylulokinase (EC 2.7.1.17), encoded by PA14_24960 or PA14_34350. Rhea 10964, 10965; KEGG R01639; MetaNetX MNXR105255.
- 2-Deoxy-D-gluconate + NAD+ <=> 3-Dehydro-2-deoxy-D-gluconate + NADH + H+ in the cytosol. 2-deoxy-D-gluconate 3-dehydrogenase (EC 1.1.1.125), encoded by PA14_26650 or PA14_10890 or PA14_11130 or PA14_20270.

Genes: PA14_38350, PA14_07910, PA14_24960, PA14_34350, PA14_26650, PA14_10890, PA14_11130, PA14_20270, PA14_18300, PA14_38360